One subsystem of OptFlux repository model iCyc792, a genome-scale metabolic model of an organism that the file does not name: 6 reactions and 7 genes.
The model file names no subsystems; reactions are grouped by the subsystem or pathway that their identifiers have in BiGG, VMH, KEGG or MetaCyc, so a group may be only a fragment of its pathway.

- H+ + Glucose-1-phosphate + TTP => PPi + dTDPglucose in the cytosol. dTTP:alpha-D-glucose-1-phosphate thymidylyltransferase (EC 2.7.7.24), encoded by PCC7424_1488.
- dTDPglucose => H2O + dTDP-4-oxo-6-deoxy-D-glucose in the cytosol. dTDPglucose 4,6-hydro-lyase (EC 4.2.1.46), encoded by (PCC7424_1851) or (PCC7424_1489).
- dTDP-4-oxo-6-deoxy-D-glucose <=> dTDP-4-oxo-L-rhamnose in the cytosol. dTDP-4-dehydro-6-deoxy-D-glucose 3,5-epimerase (EC 5.1.3.13), encoded by PCC7424_1486.
- NADP + dTDP-rhamnose <=> H+ + NADPH + dTDP-4-oxo-L-rhamnose in the cytosol. dTDP-6-deoxy-L-mannose:NADP+ 4-oxidoreductase (EC 1.1.1.133), encoded by PCC7424_1487.
- ATP + D-Glucose => ADP + D-glucose-6-phosphate in the cytosol. Hexokinase (EC 2.7.1.2), encoded by PCC7424_2333.
- H2O + Inositol 3-phosphate => H+ + Phosphate + L-Inositol in the cytosol. 1D-myo-Inositol 3-phosphate phosphahydrolase (EC 3.1.3.25), encoded by PCC7424_0511.

Subsystem: Streptomycin biosynthesis